Organism: Homo sapiens

Regulation collected from pathway and interaction resources:
AR (Androgen receptor) regulates transcription of [this gene product] [HTRIdb; PMID 20610535]

Intercellular roles and location: intracellular

Target: REC114
Identifier: Q7Z4M0
Protein name: Meiotic recombination protein REC114